Altered sphingolipid metabolism and signaling in monocytes and neutrophils during pneumonia
The shifting lipidomic landscape of blood monocytes and neutrophils during pneumonia. Alex R. Schuurman, et al. JCI Insight. 2024 Feb 22;9(4). PMC10967382, F5

(A and B) Graphical overviews of the sphingolipid metabolism and signaling pathways in monocytes and neutrophils during CAP, based on literature and the KEGG database. Ellipses represent genes, and rectangles represent the class-wide lipid levels. Red indicates significantly increased, blue indicates significantly decreased, and gray indicates nonsignificance. Gene expression analyses were corrected for multiple testing with the Benjamini-Hochberg method, in an untargeted analysis (transcriptome-wide correction)

Automatic matches of the figure's words to Homo sapiens gene names (unchecked): SPNS2, ABCA1, TLR2, TLR1, TLR4, PC, TRAF6, MYD88, NLRP3, SGMS1, UGCG, SMPD1, SGMS2, SGPL1, SPHK1, BCL2, AKT2, AKT1, AKT3, RAF1, ACER1, ACER2, ACER3, SPTLC2, SPTLC1, SPTLC3
